MNXR133065: aldehyde dehydrogenase (NAD(+))

Reaction: NADH (MNXM10) + CL 75947 (quinoline-3-carboxylic acid) (MNXM168964) + H(+) (MNXM1) = Quinoline-3-carboxaldehyde (MNXM168963) + NAD(+) (MNXM8) + H2O (WATER)
Mass and charge balanced.
Compounds:
- NADH (MNXM10; chebi:57945), C21H27N7O14P2, charge -2, SMILES NC(=O)C1=CN([C@@H]2O[C@H](COP(=O)([O-])OP(=O)([O-])OC[C@H]3O[C@@H](N4C=NC5=C4N=CN=C5N)[C@H](O)[C@@H]3O)[C@@H](O)[C@H]2O)C=CC1
- CL 75947 (quinoline-3-carboxylic acid) (MNXM168964; envipathM:d817c31c-d879-44c8-913d-2963d42f8203/compound/1b83f36d-c243-446a-a601-55df3264dae7), C10H7NO2, charge 0, SMILES O=C(O)C1=CC2=C(C=CC=C2)N=C1
- H(+) (MNXM1; mnx:PROTON), H, charge 1, SMILES [H+]
- Quinoline-3-carboxaldehyde (MNXM168963; sabiorkM:20981), C10H7NO, charge 0, SMILES O=CC1=CC2=CC=CC=C2N=C1
- NAD(+) (MNXM8; chebi:57540), C21H26N7O14P2, charge -1, SMILES NC(=O)C1=CC=C[N+]([C@@H]2O[C@H](COP(=O)([O-])OP(=O)([O-])OC[C@H]3O[C@@H](N4C=NC5=C4N=CN=C5N)[C@H](O)[C@@H]3O)[C@@H](O)[C@H]2O)=C1
- H2O (WATER; mnx:WATER), H2O, charge 0, SMILES [H]O[H]
EC numbers: 1.2.1.3 (aldehyde dehydrogenase (NAD(+)))

The same reaction in each source database:
- SABIO-RK 6936: NAD+ + H2O + Quinoline-3-carboxaldehyde = NADH + H+ + Quinoline-3-carboxylate
